cremophor EL
Rattus norvegicus, Comparative Toxicogenomics Database, MeSH C000515

Cremophor EL results in increased activity of protein:
- Gpt (PMID 25959454)

Effects on cell and tissue processes:
- cremophor EL results in increased glutamate dehydrogenase (NADP+) activity, in Plasma (PMID 25959454)
- cremophor EL results in increased L-aspartate:2-oxoglutarate aminotransferase activity, in Plasma (PMID 25959454)
